Text mining of the figure suggests these Homo sapiens genes: PTEN, SGK1, STK11, POLI, BCL2, EBP

Caption: Simplified PIK3/AKT/mTOR pathway and interactions with STK11 and p53. The left shows a wild-type cell, the right cell displays how STK11 and p53 loss of function leads to extensive proliferation/cell survival and cell growth, because of the missing negative feedbacks and activations.
Paper: Case Report: Extensive Tumor Profiling in Primary Neuroendocrine Breast Cancer Cases as a Role Model for Personalized Treatment in Rare and Aggressive Cancer Types. Dörthe Schaffrin-Nabe, et al. Front Med (Lausanne). 2022;9:841441. PMC9203716, F3
Pathway figure: Case Report: Extensive Tumor Profiling in Primary Neuroendocrine Breast Cancer Cases as a Role Model for Personalized Treatment in Rare and Aggressive Cancer Types
